Left side:
- D-tyrosine [D-tyrosine zwitterion]: CHEBI:58570; formula C9H11NO3, charge 0; SMILES [NH3+][C@H](Cc1ccc(O)cc1)C(=O)[O-]
- tRNA(Tyr): GENERIC:9707; reactive part AMP 3'-end residue (CHEBI:78442)
- ATP [ATP(4−)]: CHEBI:30616; formula C10H12N5O13P3, charge -4; SMILES Nc1ncnc2c1ncn2[C@@H]1O[C@H](COP(=O)([O-])OP(=O)([O-])OP(=O)([O-])[O-])[C@@H](O)[C@H]1O
Right side:
- D-tyrosyl-tRNA(Tyr): GENERIC:9872; reactive part 3-O-adenylyl-D-tyrosine group (CHEBI:78723)
- AMP [adenosine 5'-monophosphate(2−)]: CHEBI:456215; formula C10H12N5O7P, charge -2; SMILES Nc1ncnc2c1ncn2[C@@H]1O[C@H](COP(=O)([O-])[O-])[C@@H](O)[C@H]1O
- diphosphate [diphosphate(3−)]: CHEBI:33019; formula HO7P2, charge -3; SMILES O=P([O-])([O-])OP(=O)([O-])O
- H(+) [hydron]: CHEBI:15378; formula H, charge 1; SMILES [H+]
Reaction SMILES (left to right): [NH3+][C@H](CC1=CC=C(O)C=C1)C(=O)[O-].*P(=O)([O-])OC[C@H]1O[C@@H](N2C=NC3=C(N)N=CN=C32)[C@H](O)[C@@H]1O.NC1=NC=NC2=C1N=CN2[C@@H]1O[C@H](COP(=O)([O-])OP(=O)([O-])OP(=O)([O-])[O-])[C@@H](O)[C@H]1O>>*P(=O)([O-])OC[C@H]1O[C@@H](N2C=NC3=C2N=CN=C3N)[C@H](O)[C@@H]1OC(=O)[C@H](N)CC1=CC=C(O)C=C1.NC1=NC=NC2=C1N=CN2[C@@H]1O[C@H](COP(=O)([O-])[O-])[C@@H](O)[C@H]1O.O=P([O-])([O-])OP(=O)([O-])O.[H+]
Status: approved, chemically balanced.

Enzymes curated in Swiss-Prot (1 proteins, 1 organisms):
- Escherichia coli (strain K12): tyrS, Tyrosine--tRNA ligase (P0AGJ9; experimental; PMID:4292198)

Literature: PMID:4292198

These participants make up RHEA:57448: D-tyrosine + tRNA(Tyr) + ATP = D-tyrosyl-tRNA(Tyr) + AMP + diphosphate + H(+)
